3beta-erythrodiol (cpd34768) in ModelSEED biochemistry

formula C30H50O2, charge 0, mass 442.724; SMILES CC1(C)CC[C@]2(CO)CC[C@]3(C)C(=CC[C@@H]4[C@@]5(C)CC[C@H](O)C(C)(C)[C@@H]5CC[C@]43C)[C@@H]2C1; InChIKey PSZDOEIIIJFCFE-OSQDELBUSA-N

Synonyms: (3beta)-olean-12-ene-3,28-diol; 3beta,28-dihydroxy-ole-12-ene; erythrodiol; olean-12-ene-3beta,28-diol; oleanolic alcohol

MetaCyc CPD-14499; ChEBI 67939

Formed in:
- O2 + beta-Amyrin + Reduced flavin <=> H2O + H+ + Flavin + 3beta-erythrodiol (rxn44305)
- O2 + beta-amyrin + reduced [NADPH--hemoprotein reductase] <=> H2O + H+ + 3beta-erythrodiol + oxidized [NADPH--hemoprotein reductase] (rxn51648)
Consumed in:
- O2 + Reduced flavin + 3beta-erythrodiol <=> 2 H2O + H+ + Flavin + oleanolic aldehyde (rxn41882)
- O2 + 3beta-erythrodiol + reduced [NADPH--hemoprotein reductase] <=> 2 H2O + H+ + oleanolic aldehyde + oxidized [NADPH--hemoprotein reductase] (rxn51649)